Relative pool sizes of metabolites from the photorespiratory C2 cycle in the ∆4 mutant, the -regulatory ΔndhR mutant, and the carboxysomeless ΔccmM mutant compared with the respective Synechocystis 6803 wild-type controls
Integrated Analysis of Engineered Carbon Limitation in a Quadruple CO2/HCO3− Uptake Mutant of Synechocystis sp. PCC 6803. Isabel Orf, et al. Plant Physiol. 2015 Nov;169(3):1787-1806. PMC4634100, F2

Relative pool sizes of metabolites from the photorespiratory C2 cycle in the ∆4 mutant, the -regulatory ΔndhR mutant, and the carboxysomeless ΔccmM mutant compared with the respective Synechocystis 6803 wild-type controls. Each bar represents the response ratio (i.e. the relative pool size of the mutant metabolite pool compared with the respective wild-type controls that were sampled under identical conditions, namely 24 h of conditions, 3 h of conditions, and 24 h of conditions). Error bars indicate se. Data for the ∆ccmM mutant () and ∆ndhR mutant () were taken from previous studies. Glyoxylate was not detectable in all experiments. The position of the highlighted C2 cycle metabolites within central carbon metabolism is shown by the inserted pathway scheme. Significant changes in the mutant compared with the wild type are indicated by asterisks (P < 0.05). For complete underlying statistical assessments of the ∆4 mutant and the full set of profiled metabolites, see Supplemental Table S1. TCA, Tricarboxylic acid.
